Organism: Mus musculus

Ligands in cell-cell communication lists:
- Kir3dl2: listed by Baccin 2020; membrane ligand; curators' verdict: not expressed

Receptor: Gm8909